MNXR116516: 5-hydroxytryptophol UDP-glucuronosyltransferase

Reaction: UDP + H(+) + 5-hydroxytryptophol glucuronide = UDP-alpha-D-glucuronate + 5-Hydroxytryptophol
Mass and charge balanced.
Compounds:
- UDP (MNXM1102128; chebi:58223), C9H11N2O12P2, charge -3, SMILES O=C1C=CN([C@@H]2O[C@H](COP(=O)([O-])OP(=O)([O-])[O-])[C@@H](O)[C@H]2O)C(=O)N1
- H(+) (MNXM1; mnx:PROTON), H, charge 1, SMILES [H+]
- 5-hydroxytryptophol glucuronide (MNXM735150; metacycM:CPD-11673), C16H18NO8, charge -1, SMILES O=C([O-])[C@H]1O[C@H](OC2=CC=C3NC=C(CCO)C3=C2)[C@H](O)[C@@H](O)[C@@H]1O
- UDP-alpha-D-glucuronate (MNXM1104890; chebi:58052), C15H19N2O18P2, charge -3, SMILES O=C1C=CN([C@@H]2O[C@H](COP(=O)([O-])OP(=O)([O-])O[C@H]3O[C@H](C(=O)[O-])[C@@H](O)[C@H](O)[C@H]3O)[C@@H](O)[C@H]2O)C(=O)N1
- 5-Hydroxytryptophol (MNXM8173; chebi:89825), C10H11NO2, charge 0, SMILES OCCC1=CNC2=CC=C(O)C=C12
EC numbers: 2.4.1.17 (glucuronosyltransferase)

The same reaction in each source database:
- MetaCyc RXN-10784 (5-hydroxytryptophol UDP-glucuronosyltransferase): UDP-alpha-D-glucuronate + 5-hydroxytryptophol => 5-hydroxytryptophol glucuronide + UDP + H+
- ModelSEED rxn21120 (5-hydroxytryptophol UDP-glucuronosyltransferase; RXN-10784.c): UDPglucuronate + 1H-indole-3-ethanol, 5-hydroxy- = UDP + 5-hydroxytryptophol glucuronide
